PRORP (Homo sapiens): relations recorded in Comparative Toxicogenomics Database

PRORP is affected by (-)-epigallocatechin 3-gallate [PMID 22079256]; acrolein [PMID 32699268]; aflatoxin B1 [PMID 20106945]; alpha-pinene [PMID 32699268]; auramine O [PMID 28722353]; benzo[a]pyrene [PMID 20064835, 21632981, 30157460]; benzo[e]pyrene [PMID 30157460]; copper(II) sulfate [PMID 19549813]; cyclosporin A [PMID 20106945, 25562108]; dicrotophos [PMID 28302478]; doxorubicin [PMID 29803840]; folic acid [PMID 21867686]; methapyrilene [PMID 30157460]; ozone [PMID 32699268]; paracetamol [PMID 21420995, 25704631, 29067470, 33387578]; potassium chromate [PMID 22079256]; quercetin [PMID 21632981]; ribonucleotide; thapsigargin [PMID 22378314]; tunicamycin [PMID 22378314]; urethane [PMID 28818685]; volatile organic compound [PMID 32699268].